EC 2.4.1.69: type 1 galactoside alpha-(1,2)-fucosyltransferase (BRENDA) (part 3 of 4)
Reaction: GDP-beta-L-fucose + beta-D-galactosyl-(1->3)-N-acetyl-beta-D-glucosaminyl-R = GDP + alpha-L-fucosyl-(1->2)-beta-D-galactosyl-(1->3)-N-acetyl-beta-D-glucosaminyl-R

KM (continued):
- 4.2 mM for Galbeta1-6GalNAc (H-gene encoded enzyme); Homo sapiens [Sarnesto 1992]
- 4.5 mM for beta-D-galactosyl-(1->3)-N-acetyl-D-glucosamine (pH 7.0, 37°C); Homo sapiens [Kyprianou 1990b]
- 4.9 mM for lactose-N-biose I (enzyme from plasma); Homo sapiens [Masutani 1995]
- 5.2 mM for N-acetyllactosamine (enzyme FTA); Rattus norvegicus [Bureau 2001]
- 5.3 mM for D-lactose (at pH 7.6 and 30°C); Escherichia coli [Engels 2014]
- 5.5 mM for lacto-N-neotetraose (Se-gene encoded enzyme); Homo sapiens [Sarnesto 1992]
- 5.5 mM for lactose (Se-gene encoded enzyme); Homo sapiens [Sarnesto 1992]
- 5.6 mM for lacto-N-biose (recombinant enzyme); Mus musculus [Domino 1997]
- 5.7 mM for N-acetyl-beta-lactosamine (Se-gene encoded enzyme); Homo sapiens [Sarnesto 1992]
- 55.3 mM for lactulose (mutant H152A); Escherichia coli [Li 2008a]
- 59.62 mM for Galbeta-O-Me (wild-type); Escherichia coli [Li 2008a]
- 64.8 mM for lactulose (mutant R155K); Escherichia coli [Li 2008a]
- 66 mM for GalalphaCH3; Sus scrofa [Beyer 1980b]
- 7 mM for lactose; Canis lupus familiaris [Grollman 1966]
- 7.1 mM for beta-D-galactosyl-(1->3)-N-acetyl-beta-D-glucosamine (pH 7.2, 37°C); Rattus norvegicus [Bureau 2001]
- 7.1 mM for lacto-N-biose (enzyme FTA); Rattus norvegicus [Bureau 2001]
- 7.6 mM for phenyl-beta-D-galactoside (recombinant enzyme); Mus musculus [Domino 1997]
- 7.81 mM for lactose (wild-type); Escherichia coli [Li 2008a]
- 76 mM for lactulose (mutant R155A); Escherichia coli [Li 2008a]
- 8.2 mM for phenyl beta-D-galactoside; Homo sapiens [Scudder 1981]
- 8.3 mM for beta-D-galactosyl-(1->3)-N-acetyl-beta-D-glucosamine (pH 7.2, 37°C); Rattus norvegicus [Bureau 2001]
- 8.3 mM for lacto-N-biose (enzyme FTB); Rattus norvegicus [Bureau 2001]
- 8.4 mM for phenyl-beta-O-galactoside (Se-gene encoded enzyme); Homo sapiens [Sarnesto 1990]
- 8.5 mM for beta-D-galactose-beta-O-2-(2-carbomethoxyethylthio)ethyl (Se-gene encoded enzyme); Homo sapiens [Sarnesto 1992]
- 8.79 mM for phenyl beta-D-galactoside (pH 6.0, 37°C. wild-type enzyme); Homo sapiens [Serpa 2004]
- 8.9 mM for lactose; Homo sapiens [Domino 1997]
- 8.9 mM for lactose (recombinant enzyme); Mus musculus [Domino 1997]
- 83.6 mM for phenyl-beta-D-galactoside (wild type isoform FUT1, in 50 mM Tris-HCl (pH 7.2), at 37°C); Homo sapiens [Tao 2012]
- 96.7 mM for lactulose (mutant H152R); Escherichia coli [Li 2008a]

kcat:
- 0.007 s-1 for GDP-L-fucose (wild type isoform FUT1, in 50 mM Tris-HCl (pH 7.2), at 37°C); Homo sapiens [Tao 2012]
- 0.011 s-1 for phenyl-beta-D-galactoside (isoform FUT1 mutant C35T, in 50 mM Tris-HCl (pH 7.2), at 37°C); Homo sapiens [Tao 2012]
- 0.011 s-1 for phenyl-beta-D-galactoside (wild type isoform FUT1, in 50 mM Tris-HCl (pH 7.2), at 37°C); Homo sapiens [Tao 2012]
- 0.0173 s-1 for methyl beta-D-galactopyranoside; Escherichia coli [Li 2008a]
- 0.0497 s-1 for lactose; Escherichia coli [Li 2008a]
- 0.066 s-1 for GDP-beta-L-fucose (at pH 7.6 and 30°C); Escherichia coli [Engels 2014]
- 0.067 s-1 for D-lactose (at pH 7.6 and 30°C); Escherichia coli [Engels 2014]
- 0.131 s-1 for GDP-beta-L-fucose; Escherichia coli [Li 2008a]
- 0.151 s-1 for lactulose; Escherichia coli [Li 2008a]

kcat/KM:
- 0.000088 mM-1 s-1 for phenyl-beta-D-galactoside (isoform FUT1 mutant C35T, in 50 mM Tris-HCl (pH 7.2), at 37°C); Homo sapiens [Tao 2012]
- 0.000132 mM-1 s-1 for phenyl-beta-D-galactoside (wild type isoform FUT1, in 50 mM Tris-HCl (pH 7.2), at 37°C); Homo sapiens [Tao 2012]
- 0.013 mM-1 s-1 for D-lactose (at pH 7.6 and 30°C); Escherichia coli [Engels 2014]
- 0.0183 mM-1 s-1 for GDP-L-fucose (wild type isoform FUT1, in 50 mM Tris-HCl (pH 7.2), at 37°C); Homo sapiens [Tao 2012]
- 0.245 mM-1 s-1 for GDP-beta-L-fucose (at pH 7.6 and 30°C); Escherichia coli [Engels 2014]

Specific activity:
- relative activity: lactose: 100%, Galbeta(1,4)Glcbeta-N3 (LacN3): 137%, Galbeta(1,4)Glcbeta-O-phenyl: 84.7%, Galbeta(1,4)Glcbeta-S-phenyl: 207%, Galbeta(1,4Glc)beta-1-NAc: 199%, Galbeta-p-nitrophenol: 30.4%, galactose: 35.7%, Galbeta-O-Me: 68.8%, Galbeta(1,4)GlcNAc: 12.4%, Galbeta(1,4)Fru: 380%, Galbeta(1,4)Man: 162%, Galbeta(1,3)GalNAcalpha-O-benzyl: 202%, Galbeta(1,3)GalNAcalpha-O-Me: 215%; Escherichia coli [Li 2008a]
- 0.852 µmol/min/mg (activity of WbwK-GST fusion protein with Galbeta(1-3)GalNAcalpha-O-benzyl as substrate); Escherichia coli [Li 2008b]
- 0.852 µmol/min/mg (activity of WbwK-GST fusion protein with Galbeta1,3GalNAcalpha-O-benzyl as substrate); Escherichia coli [Li 2008b]
- 0.873 µmol/min/mg (activity of WbwK-GST fusion protein with Galbeta(1-3)GalNAcalpha-O-methyl as substrate); Escherichia coli [Li 2008b]
- 0.873 µmol/min/mg (activity of WbwK-GST fusion protein with Galbeta1,3GalNAcalpha-O-methyl as substrate); Escherichia coli [Li 2008b]
- 1.141 µmol/min/mg; Sus scrofa [Thurin 1995]
- 129 µmol/min/mg; Sus scrofa [Beyer 1980a]
- 188 µmol/min/mg; Homo sapiens [Sarnesto 1992]
- 3.5 µmol/min/mg; Homo sapiens [Masutani 1995]

Function:
- malfunction (absence of pgtA, wild-type O2 dependence of culmination); Dictyostelium discoideum [Wang 2009]
- malfunction (blocking enzyme expression in arthritis synovial fibroblasts reduces endothelial cell tube formation); Homo sapiens [Isozaki 2014]
- malfunction (the spontaneous G428A nonsense mutation in FUT2 provides strong but not absolute protection against symptomatic GII.4 Norovirus infection); Homo sapiens [Carlsson 2009]
- metabolism (in roots, isoforms FUT4 and FUT6 genes are responsible for arabinogalactan fucosylation); Arabidopsis thaliana [Wu 2010]
- physiological function (Biosynthesis of cell surface glycoconjugates, which play a role in infections. For example, nonsecretors are known to be virtually resistant to infection by norovirus. Inversely, women with the nonsecretor phenotype are more prone to Escherichia coli mediated recurrent urinary tract infections than secretor women.); Homo sapiens, Chlorocebus sabaeus, Xenopus tropicalis, Hylobates lar, Hylobates agilis, Macaca fascicularis, Bos taurus, Mus musculus, Rattus norvegicus, Sus scrofa, Oryctolagus cuniculus, Gorilla gorilla [Silva 2010, Abrantes 2009]
- physiological function (Some Escherichia coli strains display human blood group antigens, so called O-antigen structures, on their cell surface to evade the immune system of the human host. alpha1,2fucosyltransferase are involved in the biosynthesis of O-antigen structures.); Escherichia coli [Li 2008b]
- physiological function (Women homozygous for the rs492602 G allele had higher B12 levels. This allele is in strong linkage disequilibrium with the FUT2 W143X nonsecretor variant, suggesting a plausible mechanism for altered B12 absorption and plasma levels.); Homo sapiens [Hazra 2008]
- physiological function (isoform Fta allows synthesis of H type 2 and H type 3 histo-blood group antigen epitopes at the cell surface. In Chinese hamster ovary cells transfected by FTA, FTA is able to synthesize H type 2 epitopes on a large set of glycoproteins); Rattus norvegicus [Bureau 2001]
- physiological function (synthesis of human H-type 3 blood group structure in pharyngeal cells to secrete glycoconjugates to the nematode surface); Caenorhabditis elegans [Zheng 2008]
- physiological function (the H antigen of human blood group is synthesized by alpha-(1,2)-fucosyltransferase); Homo sapiens [Tao 2012]
- physiological function (the enzyme is involved in the development of multidrug resistance of chronic myeloid leukemia cells and regulates the activity of EGFR/MAPK signaling pathway and the expression of P-glycoprotein); Homo sapiens [Che 2016]
- physiological function (the enzyme is responsible for synthesis of the H blood group and Lewis y antigens); Homo sapiens [Isozaki 2014]
- physiological function (the upregulated expression of the enzyme is associated with advanced pathological stages and involved in cell proliferation, migration and invasion in ovarian cancer); Homo sapiens [Gao 2014]

Expression:
- up-regulated (Fut4 mRNA expression is increased following coculture of epithelial cells with macrophages for 24 h (1.3fold) or 48 h (1.2fold)); Mus musculus [Jasper 2011]
- up-regulated (enzyme activity is increased in arthritis synovial tissue); Homo sapiens [Isozaki 2014]
- up-regulated (the enzyme expression is increased in ovarian cancer. Transient overexpression of c-Jun promotes the enzyme expression 3.86 -11.4fold); Homo sapiens [Gao 2014]

Localisation:
- cytosol; Rattus norvegicus, Dictyostelium discoideum, Rana temporaria [Karaivanova 1996, Trinchera 1996, Druzhinina 1997]
- Golgi apparatus (isoform FUT6); Arabidopsis thaliana [Wu 2010]
- Golgi membrane; Sus scrofa [Christiansen 2009]
- inner membrane; Escherichia coli [Pettit 2010]
- membrane; Bos taurus, Rana temporaria, Caenorhabditis elegans [Basu 1975, Druzhinina 1997, Zheng 2008]
- membrane (bound to); Rattus norvegicus [Karaivanova 1996]
- microsome; Arabidopsis thaliana [Wu 2010]
- soluble; Rattus norvegicus [Karaivanova 1996]

Source tissue:
- no cDNA detected in urinary bladder, the testis, the seminal vesicle, the ovary, the uterus, the spleen, the brain or muscle; Rattus norvegicus [Bureau 2001]
- albumen gland; Helix pomatia [Scheppokat 2003]
- blood; Homo sapiens [Serpa 2004]
- blood plasma; Homo sapiens [Kyprianou 1990b]
- blood serum; Homo sapiens [Sarnesto 1992, Chou 1977]
- blood serum (from AB and mixed secretor phenotype individuals); Homo sapiens [Sarnesto 1990]
- blood serum (of donors of all ABO blood-groups examined, except those of the rare Oh (Bombay) and Bh phenotypes); Homo sapiens [Chester 1976]
- bone marrow; Homo sapiens [Pacuszka 1974, Koda 1998]
- BPH-1 cell; Homo sapiens [Marker 2001]
- brain; Bos taurus, Homo sapiens [Barreaud 2000, Iwamori 2005]
- BxPC-3 cell (stable transfeceted with FUT1 cDNA in a pcDNA3 vector); Homo sapiens [Mathieu 2004]
- cervical epithelium; Homo sapiens [Scudder 1981]
- chronic myeloid leukemia cell; Homo sapiens [Che 2016]
- colon; Mus musculus, Rattus norvegicus [Domino 1997, Karaivanova 1996]
- colonic epithelium (gut colonization by symbiotic bacteria stimulates ERK and JNK signal transduction pathways, resulting in activation of transcription factors ATF2 and c-Jun, respectively. This increases transcription of fut2 mRNA and expression of alpha1,2/3-fucosyltransferase activity, resulting in a highly fucosylated intestinal mucosa characteristic of the adult mammalian gut. Blocking the ERK and JNK signaling cascade inhibits the ability of colonization to induce elevated fut2 mRNA and fucosyltransferase activity in the mature colon); Homo sapiens [Meng 2007]
- connective tissue; Lymnaea stagnalis [Mulder 1996]
- dermal microvascular endothelial cell; Homo sapiens [Isozaki 2014]
- distal colon (mRNA of FTA and FTC); Rattus norvegicus [Bureau 2001]
- DU-145 cell; Homo sapiens [Marker 2001, Chandrasekaran 2002]
- epididymis; Mus musculus [Domino 1997]
- erythroleukemia cell; Homo sapiens [Koda 1998]
- gastric cancer cell (down regulation of alpha1,2-fucosyltransferase activity is associated with human gastric tumorigenesis); Homo sapiens [Chandrasekaran 2007]
- gastric mucosa; Homo sapiens [Chester 1976]
- gastric mucosa (Se enzyme); Homo sapiens [Masutani 1995]
- H35 cell; Rattus norvegicus [Sherwood 2001]
- heart; Bos taurus [Barreaud 2000]
- Hep-G2 cell; Homo sapiens [Mathieu 2007]
- Hep-G2 cell (stable transfeceted with FUT1 cDNA in a pcDNA3 vector); Homo sapiens [Mathieu 2004]
- hepatoma cell (e.g. hepatoma H35 cells, the enzyme is induced during early stages of chemical hepatocarcinogenesis in parenchymal cells of Fischer 344 rats fed a diet supplemented with 0.03% N-2-acetylaminofluorene, undetectable in normal liver tissue); Rattus norvegicus [Sherwood 2001]
- HO-8910 cell; Homo sapiens [Gao 2014]
- HT-29 cell (stable transfeceted with FUT1 cDNA in a pcDNA3 vector); Homo sapiens [Mathieu 2004]
- human bone marrow endothelial cell line (an enhanced expression of CD173/CD174 and transcription of FUT1 is observed after treatment of human bone marrow endothelial cells (HBMEC) with tumor necrosis factor-alpha (TNF-alpha) or conditioned supernatants of the leukemia cell line KG1a); Homo sapiens [Moehler 2008]
- intestine; Bos taurus, Mus musculus [Barreaud 2000, Iwamori 2005]
- intestine (small and large intestine); Rattus norvegicus [Bureau 2001]
- intestine (small and large intestines); Rattus norvegicus [Bureau 2001]
- jejunum; Rattus norvegicus [Karaivanova 1996]
- K-562 cell (undifferentiated leukemic cells, K562, that have erythroid characteristics); Homo sapiens [Koda 1998]
- kidney; Bos taurus [Barreaud 2000]
- kidney (mRNA of FTA and FTC); Rattus norvegicus [Bureau 2001]
- liver; Bos taurus, Rattus norvegicus, Rana temporaria [Barreaud 2000, Druzhinina 1997]
- liver (mRNA of FTA and FTC); Rattus norvegicus [Bureau 2001]
- lung; Bos taurus, Mus musculus [Barreaud 2000, Domino 1997]
- lung (mRNA of FTA and FTC); Rattus norvegicus [Bureau 2001]
- lymph node (mRNA of FTA and FTC); Rattus norvegicus [Bureau 2001]
- mammary gland; Canis lupus familiaris [Grollman 1966]
- mucosa (gastric mucosa); Homo sapiens [Masutani 1995]
- ND-1 cell; Homo sapiens [Marker 2001]
- NRP-152 cell; Rattus norvegicus [Marker 2001]
- NRP-154 cell; Rattus norvegicus [Marker 2001]
- olfactory bulb; Rattus norvegicus [Bureau 2001]
- ovarian cancer cell; Homo sapiens [Chandrasekaran 1996, Gao 2014]
- OVCAR-3 cell; Homo sapiens [Gao 2014]
- oviduct; Xenopus laevis, Rana temporaria [Druzhinina 1997]
- pancreas; Mus musculus [Domino 1997]
- PC-3 cell; Homo sapiens [Marker 2001, Chandrasekaran 2002]
- plasma; Homo sapiens [Kyprianou 1990a]
- prostate gland (prostatic epithelial cells derived from patients with benign prostatic hyperplasia and from patients with prostatic cancer); Homo sapiens [Marker 2001]
- proximal colon (mRNA of FTA, FTB and FTC); Rattus norvegicus [Bureau 2001]
- rheumatoid arthritis synovial tissue; Homo sapiens [Isozaki 2014]
- root; Arabidopsis thaliana [Wu 2010]
- saliva; Homo sapiens [Park 2005, Thorven 2005]
- salivary gland; Rattus norvegicus [Bureau 2001]
- serum; Homo sapiens [Dicioccio 1980]
- skin; Rattus norvegicus [Bureau 2001]
- SKOV-3 cell; Homo sapiens [Gao 2014]
- small intestine; Mus musculus [Domino 1997]
- small intestine (mRNA of FTA, FTB and FTC); Rattus norvegicus [Bureau 2001]
- small intestine mucosa; Rattus norvegicus [Bella 1971a, Bella 1971b]
- spleen; Bos taurus [Barreaud 2000, Basu 1975]
- stomach; Mus musculus, Rattus norvegicus [Domino 1997, Bureau 2001]
- submaxillary gland; Sus scrofa, Bos taurus, Rattus norvegicus [Beyer 1980a, Beyer 1980b, Barreaud 2000, Thurin 1995, Druzhinina 1997]
- submaxillary gland (FTA mRNA and FTC mRNA); Rattus norvegicus [Bureau 2001]
- submaxillary gland (only when the glands are from individuals who are secretors of the ABH blood-group substances); Homo sapiens [Chester 1976]
- synovial fibroblast; Homo sapiens [Isozaki 2014]
- testis; Bos taurus [Barreaud 2000]
- thymus; Mus musculus [Domino 1997]
- uterine epithelium; Mus musculus [Jasper 2011]
- uterus; Mus musculus [Domino 1997]

Post-translational modification:
- glycoprotein; Homo sapiens [Sarnesto 1990]

Variants:
- To demonstrate that the variable regions determine substrate specificity and to investigate which of the variable regions of R1,2-FucT is responsible, six chimeric R1,2-FucTs are constructed by domain swapping between Escherichia coli FucTs WbsJ and WbwK. Three chimeras are inactive, the other three chimeras have greater substrate spectra than FucT WbwK but lower activity than WbsJ.; Escherichia coli [Li 2008b]
- bp428 G>A is a spontaneous nonsense mutation, 739G > A substitution does not inactivate the enzyme; Homo sapiens [Silva 2010]
- fusion protein with a C-terminal HPC4-epitope tag is created; Caenorhabditis elegans [Zheng 2008]
- human bone marrow endothelial cells (HBMEC) FUT1-siRNA-transfectants display impaired in vitro angiogenesis when cultivated on extracellular matrix and in spheroid assays; Homo sapiens [Moehler 2008]
- pgtA-null cells, developmental arrest in mild hypoxia; Dictyostelium discoideum [Wang 2009]
- recombinant full length enzyme has a specific activity over 80fold higher than the truncated enzyme missing the first 27 amino acid residues from the N-terminus, comprising the cytoplasmic and transmembrane domains. The native and the recombinant full-length enzyme display significant activity in absence of detergent or phospholipid and are optimally activated in presence of Triton CF-54 detergent. The truncated enzyme is optimally activated by CHAPSO, showing littel activity in absence; Rattus norvegicus [Sherwood 2001]
- the spontaneous G428A nonsense mutation in FUT2 provides not absolute protection against symptomatic GII.4 Norovirus infection: during a norovirus outbreak in an elderly nursing home only 1 of 17 nonsecretors was infected, whereas 70% of the secretors were infected; Homo sapiens [Carlsson 2009]
- C35T (the mutation is a polymorphism in the Chinese population and does not affect its mRNA transcription, but can slightly decrease the activity of human alpha-(1,2)-fucosyltransferase in vitro); Homo sapiens [Tao 2012]
- F280S (missense polymorphism, almost inactive enzyme, responsible for some non-secretor cases); Homo sapiens [Serpa 2004]
- G247S (missense polymorphism, almost inactive enzyme, responsible for some non-secretor case); Homo sapiens [Serpa 2004]
- H152A (Km increased compared to wild-type using substrate lactulose and substrate GDP-fucose); Escherichia coli [Li 2008a]
- H152R (Km increased compared to wild-type using substrate lactulose and substrate GDP-fucose); Escherichia coli [Li 2008a]
- I129F (most frequent nonsense mutation of FUT2 in populations of Asian ancestry); Homo sapiens [Hazra 2008]
- L101F (spontaneous missense mutation frequent in Asian populations); Homo sapiens [Silva 2010]
- R154K (Km increased compared to wild-type using substrate lactulose and substrate GDP-fucose); Escherichia coli [Li 2008a]
- R155A (Km increased compared to wild-type using substrate lactulose and substrate GDP-fucose); Escherichia coli [Li 2008a]
- R155K (Km increased compared to wild-type using substrate lactulose and substrate GDP-fucose); Escherichia coli [Li 2008a]
- S12F (the mutation does not significantly decrease the activity of alpha-(1,2)-fucosyltransferase and affect its kinetic property); Homo sapiens [Tao 2012]
- W143X (Nonsense mutation of FUT2 with a allele frequency of 0.46 in populations of European ancestry. Individuals homozygous for the FUT2 nonsecretor genotype appear to be resistant to infection with Norovirus, suggesting that individuals homozygous for nonsecretor status may be unable to mediate host-microbe interactions.); Homo sapiens [Hazra 2008]

References:
[Scudder 1981] Scudder, P.R.; Chantler, E.N. Glycosyltransferases of the human cervical epithelium. I. Characterization of a beta-galactoside alpha-2-L-fucosyltransferase and the identification of a beta-N-acetylglucosaminide alpha-3-L-fucosyltransferase (1981), Biochim. Biophys. Acta, 660, 128-135.
[Beyer 1980a] Beyer, T.A.; Sadler, J.E.; Hill, R.L. Purification to homogeneity of H blood group beta-galactoside alpha 1->2 fucosyltransferase from porcine submaxillary gland (1980), J. Biol. Chem., 255, 5364-5372.
[Beyer 1980b] Beyer, T.A.; Hill, R.L. Enzymatic properties of the beta-galactoside alpha 1->2 fucosyltransferase from porcine submaxillary gland (1980), J. Biol. Chem., 255, 5373-5379.
[Barreaud 2000] Barreaud, J.P.; Saunier, K.; Souchaire, J.; Delourme, D.; Oulmouden, A.; Oriol, R.; Leveziel, H.; Julien, R.; Petit, J.M. Three bovine alpha2-fucosyltransferase genes encode enzymes that preferentially transfer fucose on Galbeta1-3GalNAc acceptor substrates (2000), Glycobiology, 10, 611-621.
[Kyprianou 1990a] Kyprianou, P.; Betteridge, A.; Donald, A.S.R.; Watkins, W.M. Purification of the blood group H gene associated alpha-2-L-fucosyltransferase from human plasma (1990), Glycoconjugate J., 7, 573-588.
[Basu 1975] Basu, S.; Basu, M.; Chien, J.L. Enzymatic synthesis of a blood group H-related glycosphingolipid by an alpha-fucosyltransferase from bovine spleen (1975), J. Biol. Chem., 250, 2956-2962.
[Grollman 1966] Grollman, A.P. GDP-L-fucose:lactose fucosyltransferase from mammary gland (1966), Methods Enzymol., 8, 351-353.
[Chester 1976] Chester, M.A.; Yates, A.D.; Watkins, W.M. Phenyl beta-D-galactosylpyranoside as an acceptor substrate for the blood-group H gene-associated guanosine diphosphate L-fucose:beta-D-galactosyl alpha-2-L-fucosyltransferase (1976), Eur. J. Biochem., 69, 583-592.
[Sarnesto 1990] Sarnesto, A.; Koehlin, T.; Thurin, J.; Blaszczyk-Thurin, M. Purification of Hgene-encoded beta-galactoside alpha 1->2 fucosyltransferase from human serum (1990), J. Biol. Chem., 265, 15067-15075.
[Sarnesto 1992] Sarnesto, A.; Koehlin, T.; Hindsgaul, O.; Thurin, J.; Blaszczyk-Thurin, M. Purification of the secretor-type beta-galactoside alpha 1->2-fucosyltransferase from human serum (1992), J. Biol. Chem., 267, 2737-2744.
[Pacuszka 1974] Pacuszka, T.; Koscielak, J. alpha 1->2 Fucosyltransferase of human bone marrow (1974), FEBS Lett., 41, 348-351.
[Chou 1977] Chou, T.H.; Murphy, C.; Kessel, D. Selective inhibition of a plasma fucosyltransferase by N-ethylmaleimide (1977), Biochem. Biophys. Res. Commun., 74, 1001-1006.
[Bella 1971a] Bella, A.; Kim, Y.S. Biosynthesis of intestinal glycoprotein: a study of an (1 lead to 2) fucosyltransferase in rat small intestinal mucosa (1971), Arch. Biochem. Biophys., 147, 753-761.
[Bella 1971b] Bella, A.; Kim, Y.S. Inhibition of rat small-intestinal alpha-(1-> 2)-fucosyltransferase (1971), Biochem. J., 125, 1157-1158.
[Thurin 1995] Thurin, J.; Blaszczyk-Thurin, M. Porcine submaxillary gland GDP-L-fucose: beta-D-galactoside alpha-2-L-fucosyltransferase is likely a counterpart of the human Secretor gene-encoded blood group transferase (1995), J. Biol. Chem., 270, 26577-26580.
[Sherwood 2001] Sherwood, A.L.; Stroud, M.R.; Levery, S.B.; Holmes, E.H. An amino acid region at the N-terminus of rat hepatoma alpha1->2 fucosyltransferase modulates enzyme activity and interaction with lipids: strong preference for glycosphingolipids containing terminal Galbeta1->3GalNAc-structures (2001), Biochemistry, 40, 5708-5719.
[Domino 1997] Domino, S.E.; Hiraiwa, N.; Lowe, J.B. Molecular cloning, chromosomal assignment and tissue-specific expression of a murine alpha-(1,2)fucosyltransferase expressed in thymic and epididymal epithelial cells (1997), Biochem. J., 327, 105-115.
[Masutani 1995] Masutani, H.; Kimura, H. Purification and characterization of secretory-type GDP-L-fucose:beta-D-galactoside 2-alpha-L-fucosyltransferase from human gastric mucosa (1995), J. Biochem., 118, 541-545.
[Marker 2001] Marker, P.C.; Stephan, J.P.; Lee, J.; Bald, L.; Mather, J.P.; Cunha, G.R. Fucosyltransferase1 and H-type complex carbohydrates modulate epithelial cell proliferation during prostatic branching morphogenesis (2001), Dev. Biol., 233, 95-108.
[Karaivanova 1996] Karaivanova, V.; Mookerjea, S.; Hunt, D.; Nagpurkar, A. Characterization and purification of fucosyltransferases from the cytosol of rat colon (1996), Int. J. Biochem. Cell Biol., 28, 165-174.
[Chandrasekaran 2002] Chandrasekaran, E.V.; Chawda, R.; Locke, R.D.; Piskorz, C.F.; Matta, K.L. Biosynthesis of the carbohydrate antigenic determinants, Globo H, blood group H, and Lewis b: a role for prostate cancer cell alpha1,2-L-fucosyltransferase (2002), Glycobiology, 12, 153-162.
[Trinchera 1996] Trinchera, M.; Bozzaro, S. Dictyostelium cytosolic fucosyltransferase synthesizes H type 1 trisaccharide in vitro (1996), FEBS Lett., 395, 68-72.
[Koda 1998] Koda, Y.; Soejima, M.; Kimura, H. Changing transcription start sites in H-type alpha(1,2)fucosyltransferase gene (FUT1) during differentiation of the human erythroid lineage (1998), Eur. J. Biochem., 256, 379-387.
[Mulder 1996] Mulder, H.; Schachter, H.; Thomas, J.R.; Halkes, K.M.; Kamerling, J.P.; Vliegenthart, J.F. Identification of a GDP-Fuc:Gal beta 1-3GalNAc-R (Fuc to Gal) alpha 1-2 fucosyltransferase and a GDP-Fuc:Gal beta 1-4GlcNAc (Fuc to GlcNAc) alpha 1-3 fucosyltransferase in connective tissue of the snail Lymnaea stagnalis (1996), Glycoconjugate J., 13, 107-113.
[Druzhinina 1997] Druzhinina, T.N.; Sizova, O.V.; Shibaev, V.N. Fucosylation of synthetic oligosaccharides - plant xyloglucan fragments - by mammalian and amphibian fucosyltransferases (1997), Biochemistry (Moscow), 62, 62-65.
[Chandrasekaran 1996] Chandrasekaran, E.V.; Jain, R.K.; Larsen, R.D.; Wlasichuk, K.; Matta, K.L. Characterization of the specificities of human blood group H gene-specified alpha1,2-L-fucosyltransferase toward sulfated/sialylated/fucosylated acceptors: evidence for an inverse relationship between alpha1,2-L-fucosylation of Gal and alpha1,6-L-fucosylation of asparagine-linked GlcNAc (1996), Biochemistry, 35, 8914-8924.
[Bureau 2001] Bureau, V.; Marionneau, S.; Cailleau-Thomas, A.; Le Moullac-Vaidye, B.; Liehr, T.; Le Pendu, J. Comparison of the three rat GDP-L-fucose:beta-D-galactoside 2-alpha-L-fucosyltransferases FTA, FTB and FTC (2001), Eur. J. Biochem., 268, 1006-1019.
[Mathieu 2004] Mathieu, S.; Prorok, M.; Benoliel, A.M.; Uch, R.; Langlet, C.; Bongrand, P.; Gerolami, R.; El-Battari, A. Transgene expression of alpha(1,2)-fucosyltransferase-I (FUT1) in tumor cells selectively inhibits sialyl-lewis x expression and binding to E-selectin without affecting synthesis of sialyl-Lewis a or binding to P-selectin (2004), Am. J. Pathol., 164, 371-383.
[Serpa 2004] Serpa, J.; Mendes, N.; Reis, C.A.; Santos Silva, L.F.; Almeida, R.; Le Pendu, J.; David, L. Two new FUT2 (fucosyltransferase 2 gene) missense polymorphisms, 739G-->A and 839T-->C, are partly responsible for non-secretor status in a Caucasian population from Northern Portugal (2004), Biochem. J., 383, 469-474.
[Iwamori 2005] Iwamori, M.; Tanaka, K.; Kubushiro, K.; Lin, B.; Kiguchi, K.; Ishiwata, I.; Tsukazaki, K.; Nozawa, S. Alterations in the glycolipid composition and cellular properties of ovarian carcinoma-derived RMG-1 cells on transfection of the alpha1,2-fucosyltransferase gene (2005), Cancer Sci., 96, 26-30.
[Park 2005] Park, K.U.; Song, J.; Han, K.S.; Kim, J.Q. The fusion allele of the FUT2 (secretor type alpha(1,2)-fucosyltransferase) gene at a high frequency and a new se385 allele in a Korean population (2005), Ann. Hematol., 84, 656-660.
[Scheppokat 2003] Scheppokat, A.M.; Bretting, H.; Thiem, J. Fast and efficient synthesis of a novel homologous series of L-fucosylated trisaccharides using the Helix pomatia alpha-(1->2)-L-galactosyltransferase (2003), Carbohydr. Res., 338, 2083-2090.
[Chandrasekaran 2007] Chandrasekaran, E.V.; Xue, J.; Piskorz, C.; Locke, R.D.; Toth, K.; Slocum, H.K.; Matta, K.L. Potential tumor markers for human gastric cancer: an elevation of glycan:sulfotransferases and a concomitant loss of alpha1,2-fucosyltransferase activities (2007), J. Cancer Res. Clin. Oncol., 133, 599-611.
[Thorven 2005] Thorven, M.; Grahn, A.; Hedlund, K.O.; Johansson, H.; Wahlfrid, C.; Larson, G.; Svensson, L. A homozygous nonsense mutation (428G-->A) in the human secretor (FUT2) gene provides resistance to symptomatic norovirus (GGII) infections (2005), J. Virol., 79, 15351-15355.
[Meng 2007] Meng, D.; Newburg, D.S.; Young, C.; Baker, A.; Tonkonogy, S.L.; Sartor, R.B.; Walker, W.A.; Nanthakumar, N.N. Bacterial symbionts induce a FUT2-dependent fucosylated niche on colonic epithelium via ERK and JNK signaling (2007), Am. J. Physiol. Gastrointest. Liver Physiol., 293, G780-G787.
[Li 2008a] Li, M.; Liu, X.W.; Shao, J.; Shen, J.; Jia, Q.; Yi, W.; Song, J.K.; Woodward, R.; Chow, C.S.; Wang, P.G. Characterization of a novel alpha1,2-fucosyltransferase of Escherichia coli O128:b12 and functional investigation of its common motif (2008), Biochemistry, 47, 378-387.
[Mathieu 2007] Mathieu, S.; Gerolami, R.; Luis, J.; Carmona, S.; Kol, O.; Crescence, L.; Garcia, S.; Borentain, P.; El-Battari, A. Introducing alpha(1,2)-linked fucose into hepatocarcinoma cells inhibits vasculogenesis and tumor growth (2007), Int. J. Cancer, 121, 1680-1689.
[Moehler 2008] Moehler, T.M.; Sauer, S.; Witzel, M.; Andrulis, M.; Garcia-Vallejo, J.J.; Grobholz, R.; Willhauck-Fleckenstein, M.; Greiner, A.; Goldschmidt, H.; Schwartz-Albiez, R. Involvement of alpha 1-2-fucosyltransferase I (FUT1) and surface-expressed Lewis(y) (CD174) in first endothelial cell-cell contacts during angiogenesis (2008), J. Cell. Physiol., 215, 27-36.
[Li 2008b] Li, M.; Shen, J.; Liu, X.; Shao, J.; Yi, W.; Chow, C.S.; Wang, P.G. Identification of a new alpha1,2-fucosyltransferase involved in O-antigen biosynthesis of Escherichia coli O86:B7 and formation of H-type 3 blood group antigen (2008), Biochemistry, 47, 11590-11597.
[Zheng 2008] Zheng, Q.; Van Die, I.; Cummings, R.D. A novel alpha1,2-fucosyltransferase (CE2FT-2) in Caenorhabditis elegans generates H-type 3 glycan structures (2008), Glycobiology, 18, 290-302.
[Silva 2010] Silva, L.M.; Carvalho, A.S.; Guillon, P.; Seixas, S.; Azevedo, M.; Almeida, R.; Ruvoen-Clouet, N.; Reis, C.A.; Le Pendu, J.; Rocha, J.; David, L. Infection-associated FUT2 (Fucosyltransferase 2) genetic variation and impact on functionality assessed by in vivo studies (2010), Glycoconj. J., 27, 61-68.
[Wang 2009] Wang, Z.A.; van der Wel, H.; Vohra, Y.; Buskas, T.; Boons, G.J.; West, C.M. Role of a cytoplasmic dual-function glycosyltransferase in O2 regulation of development in Dictyostelium (2009), J. Biol. Chem., 284, 28896-28904.
[Abrantes 2009] Abrantes, J.; Posada, D.; Guillon, P.; Esteves, P.J.; Le Pendu, J. Widespread gene conversion of alpha-2-fucosyltransferase genes in mammals (2009), J. Mol. Evol., 69, 22-31.
[Christiansen 2009] Christiansen, D.; Milland, J.; Dodson, H.C.; Lazarus, B.D.; Sandrin, M.S. The cytoplasmic and transmembrane domains of secretor type alpha1,2fucosyltransferase confer atypical cellular localisation (2009), J. Mol. Recognit., 22, 250-254.
[Hazra 2008] Hazra, A.; Kraft, P.; Selhub, J.; Giovannucci, E.L.; Thomas, G.; Hoover, R.N.; Chanock, S.J.; Hunter, D.J. Common variants of FUT2 are associated with plasma vitamin B12 levels (2008), Nat. Genet., 40, 1160-1162.
[Carlsson 2009] Carlsson, B.; Kindberg, E.; Buesa, J.; Rydell, G.E.; Lidon, M.F.; Montava, R.; Abu Mallouh, R.; Grahn, A.; Rodriguez-Diaz, J.; Bellido, J.; Arnedo, A.; Larson, G.; Svensson, L. The G428A nonsense mutation in FUT2 provides strong but not absolute protection against symptomatic GII.4 Norovirus infection (2009), PLoS ONE, 4, e5593.
[Pettit 2010] Pettit, N.; Styslinger, T.; Mei, Z.; Han, W.; Zhao, G.; Wang, P.G. Characterization of WbiQ: An alpha1->2-fucosyltransferase from Escherichia coli O127:K63(B8), and synthesis of H-type 3 blood group antigen (2010), Biochem. Biophys. Res. Commun., 402, 190-195.
[Jasper 2011] Jasper, M.J.; Care, A.S.; Sullivan, B.; Ingman, W.V.; Aplin, J.D.; Robertson, S.A. Macrophage-derived LIF and IL1B regulate alpha(1,2)fucosyltransferase 2 (Fut2) expression in mouse uterine epithelial cells during early pregnancy (2011), Biol. Reprod., 84, 179-188.
[Wu 2010] Wu, Y.; Williams, M.; Bernard, S.; Driouich, A.; Showalter, A.; Faik, A. Functional identification of two nonredundant Arabidopsis alpha(1,2)fucosyltransferases specific to arabinogalactan proteins (2010), J. Biol. Chem., 285, 13638-13645.
[Tao 2012] Tao, S.; He, Y.; Ying, Y.; Hong, X.; Xu, X.; Zhu, F.; Lv, H.; Yan, L. C35T mutation could slightly decrease the activity of human alpha-(1,2)-fucosyltransferase (2012), Transfus. Clin. Biol., 19, 5-10.
[Isozaki 2014] Isozaki, T.; Ruth, J.H.; Amin, M.A.; Campbell, P.L.; Tsou, P.S.; Ha, C.M.; Haines, G.K.; Edhayan, G.; Koch, A.E. Fucosyltransferase 1 mediates angiogenesis, cell adhesion and rheumatoid arthritis synovial tissue fibroblast proliferation (2014), Arthritis Res. Ther., 16, R28.
[Gao 2014] Gao, N.; Liu, J.; Liu, D.; Hao, Y.; Yan, L.; Ma, Y.; Zhuang, H.; Hu, Z.; Gao, J.; Yang, Z.; Shi, H.; Lin, B. c-Jun transcriptionally regulates alpha 1, 2-fucosyltransferase 1 (FUT1) in ovarian cancer (2014), Biochimie, 107 Pt B, 286-292.
[Engels 2014] Engels, L.; Elling, L. WbgL: A novel bacterial alpha1,2-fucosyltransferase for the synthesis of 2-fucosyllactose (2014), Glycobiology, 24, 170-178.
[Che 2016] Che, Y.; Ren, X.; Xu, L.; Ding, X.; Zhang, X.; Sun, X. Critical involvement of the alpha(1,2)-fucosyltransferase in multidrug resistance of human chronic myeloid leukemia (2016), Oncol. Rep., 35, 3025-3033.
[Dicioccio 1980] Dicioccio, R.A.; Barlow, J.J.; Matta, K.L. Modified procedure for detection of GDP-L-fucose:galactoside 2-fucosyltransferase (1980), Clin. Chim. Acta, 108, 41-48.
[Kyprianou 1990b] Kyprianou, P.; Betteridge, A.; Donald, A.S.; Watkins, W.M. Purification of the blood group H gene associated alpha-2-L-fucosyltransferase from human plasma (1990), Glycoconj. J., 7, 573-588.